# The Splicing factor, Arginine/Serine-rich 19 (SCAF1) Family (TC 8.A.224)

Transporter Classification Database family. Class 8: Accessory Factors Involved in Transport; subclass 8.A: Auxiliary transport proteins. 3 transport systems.

8.A.224.1.1  The splicing factor, arginine/serine-rich 19 protein, SCAF1 (SFRS19; SRA1) of 1312 aas with possibly 1 or 2 N-terminal TMSs. See family description for details of function (Vercellino and Sazanov 2021).
Example: SCAF1 of Homo sapiens
Protein: SCAF1 (Q9H7N4) - Splicing factor, arginine/serine-rich 19 - Homo sapiens (Human) - Nucleus

8.A.224.1.2  Splicing factor, arginine/serine-rich 19-like, SCAF1, of 1561 aas with probably no TMSs.
Example: SCAF1 of Myxocyprinus asiaticus (Chinese sucker)
Protein: XP_051570516.1 - splicing factor, arginine/serine-rich 19-like - Myxocyprinus asiaticus

8.A.224.1.3  Splicing factor, arginine/serine-rich 19 protein, SCAF1, of 1453 aas with possibly 3 or more C-terminal TMSs.
Example: SCAF1 of Seriola lalandi dorsalis
Protein: XP_023262873.1 - splicing factor, arginine/serine-rich 19 - Seriola lalandi dorsalis - 2 TMS